ADP-L-glycero-beta-D-manno-heptose biosynthesis in Pseudomonas syringae pv. tomato (strain ATCC BAA-871 / DC3000)

Class: Nucleotide-sugar biosynthesis

Sub-pathway: ADP-L-glycero-beta-D-manno-heptose from D-glycero-beta-D-manno-heptose 7-phosphate
Step 1 of 4: Bifunctional protein HldE, gene hldE (PSPTO_4983), UniProt Q87VF4, EC 2.7.1.167, 2.7.7.70
  D-glycero-beta-D-manno-heptose 7-phosphate + ATP = D-glycero-beta-D-manno-heptose 1,7-bisphosphate + ADP + H(+) [RHEA:27473]
  D-glycero-beta-D-manno-heptose 1-phosphate + ATP + H(+) = ADP-D-glycero-beta-D-manno-heptose + diphosphate [RHEA:27465]
  Evidence for the pathway: by sequence model
Step 3 of 4: Bifunctional protein HldE, gene hldE (PSPTO_4983), UniProt Q87VF4, EC 2.7.1.167, 2.7.7.70
  D-glycero-beta-D-manno-heptose 7-phosphate + ATP = D-glycero-beta-D-manno-heptose 1,7-bisphosphate + ADP + H(+) [RHEA:27473]
  D-glycero-beta-D-manno-heptose 1-phosphate + ATP + H(+) = ADP-D-glycero-beta-D-manno-heptose + diphosphate [RHEA:27465]
  Function: Catalyzes the phosphorylation of D-glycero-D-manno-heptose 7-phosphate at the C-1 position to selectively form D-glycero-beta-D-manno-heptose-1,7-bisphosphate.
  Function: Catalyzes the ADP transfer from ATP to D-glycero-beta-D-manno-heptose 1-phosphate, yielding ADP-D-glycero-beta-D-manno-heptose.
  Evidence for the pathway: by sequence model
